SSRP1 (structure specific recognition protein 1)
Homo sapiens, CollecTRI2

Regulator class: DNA-binding transcription factor
Content: signed links from curated resources and from text mining of abstracts (ExTRI2); counts in brackets are statements of an increase or a decrease

Activated targets (15):
- AKT1 (AKT serine/threonine kinase 1): ExTRI2; PMID 35291495
- BCL2 (BCL2 apoptosis regulator): ExTRI2; PMID 35291495
- CDH2 (cadherin 2): ExTRI2; PMID 34921031
- CDKN1A (cyclin dependent kinase inhibitor 1A): ExTRI2; PMID 12374749
- CLDN5 (claudin 5): ExTRI2; PMID 29115856
- DLG1 (discs large MAGUK scaffold protein 1): ExTRI2; PMID 33407499
- ETS1 (ETS proto-oncogene 1, transcription factor): ExTRI2; PMID 36798356
- IL17A (interleukin 17A): ExTRI2; PMID 23562159
- MAP2K3 (mitogen-activated protein kinase kinase 3): ExTRI2; PMID 34021025
- MDM2 (MDM2 proto-oncogene): ExTRI2; PMID 12374749
- SUPT16H (SPT16 homolog, facilitates chromatin remodeling subunit): ExTRI2; PMID 29953487
- TP53I3 (tumor protein p53 inducible protein 3): ExTRI2; PMID 12374749
- TP63 (tumor protein p63): ExTRI2 (3 up, 0 down); PMID 12374749
- TRAP1 (TNF receptor associated protein 1): ExTRI2 (2 up, 0 down); PMID 37084412
- VIM (vimentin): ExTRI2; PMID 34921031

Repressed targets (2):
- CDH1 (cadherin 1): ExTRI2; PMID 34921031
- BAX (BCL2 associated X, apoptosis regulator): ExTRI2; PMID 35291495

Targets with no sign in the literature, given a positive sign by the database's default rules (7):
- HBE1 (hemoglobin subunit epsilon 1): ExTRI2, GEREDB; PMID 9566881
- CIC (capicua transcriptional repressor): ExTRI2; PMID 32073140
- PTK2B (protein tyrosine kinase 2 beta): ExTRI2; PMID 35291495
- EGR1 (early growth response 1): ExTRI2, GEREDB; PMID 17209051
- GLI2 (GLI family zinc finger 2): ExTRI2; PMID 33853831
- GLI1 (GLI family zinc finger 1): ExTRI2; PMID 33853831
- SYPL1 (synaptophysin like 1): ExTRI2; PMID 21948790
